N,N-di-n-propyldopamine
Rattus norvegicus, Comparative Toxicogenomics Database, MeSH C020895

Effects on cell and tissue processes:
- Domperidone inhibits the reaction [N,N-di-n-propyldopamine results in decreased regulation of blood pressure], in Arteries (PMID 7252851)
- Haloperidol inhibits the reaction [N,N-di-n-propyldopamine results in decreased regulation of blood pressure], in Arteries (PMID 7252851)
- N,N-di-n-propyldopamine promotes the reaction [Norepinephrine results in increased regulation of blood pressure], in Arteries (PMID 7252851)
- N,N-di-n-propyldopamine results in decreased regulation of blood pressure, in Arteries (PMID 7252851)
- Phenoxybenzamine inhibits the reaction [N,N-di-n-propyldopamine results in decreased regulation of blood pressure], in Arteries (PMID 7252851)
- Phentolamine inhibits the reaction [N,N-di-n-propyldopamine results in decreased regulation of blood pressure], in Arteries (PMID 7252851)
- Sulpiride inhibits the reaction [N,N-di-n-propyldopamine results in decreased regulation of blood pressure], in Arteries (PMID 7252851)
